A compound

Properties:
Formula: C4H6N2O2
Exact mass: 114.0429
Mol weight: 114.10

Reactions:
this compound + 2 H2O <=> L-Aspartate + Ammonia (R00486, EC 3.5.5.4)
L-Asparagine <=> this compound + H2O (R01267, EC 3.5.5.4, 4.2.1.65)
Cysteine + Cyanide ion <=> Hydrogen sulfide + this compound (R02846, EC 4.4.1.9)
L-Cysteine + Hydrogen cyanide <=> Hydrogen sulfide + this compound (R03524, EC 4.4.1.9)
this compound + L-Glutamate <=> gamma-Glutamyl-beta-cyanoalanine + H2O (R03970, EC 2.3.2.2)
this compound <=> 3-Aminopropiononitrile + CO2 (R06614, EC 4.1.1.-)

Pathways:
Cyanoamino acid metabolism (map00460)
Metabolic pathways (map01100)
Biosynthesis of secondary metabolites (map01110)

This compound is 3-Cyano-L-alanine.
KEGG compound C02512
Also called: L-3-Cyanoalanine; L-beta-Cyanoalanine

Cross-references:
CAS: 6232-19-5
PubChem: 5522
ChEBI: 16934
KNApSAcK: C00001350
PDB-CCD: ZTK[PDBj]
J-GLOBAL: J51.820D
